Reaction: NAD+ + (S)-2-Methylbutanol <-> NADH + H+ + (S)-2-Methylbutanal (SABIO-RK)

Macaca mulatta: alcohol dehydrogenase (EC 1.1.1.1), ADH1A (P28469). Source: Alpha-isoenzyme of alcohol dehydrogenase from monkey liver. Cloning, expression, mechanism, coenzyme, and substrate specificity (PMID 1618764).
  NAD+ + (S)-2-Methylbutanol => H+ + NADH + (S)-2-Methylbutanal; tissue liver; rate law Random Bi Bi; recombinant; pH 7.3, 30 °C; Km((S)-2-Methylbutanol) 0.00025 M, concentration(NAD+) 0.002 M, kcat 0.89 s^-1, concentration((S)-2-Methylbutanol) 0.0001 to 0.001 M